Automatic matches of the figure's words to Homo sapiens gene names (unchecked): SQSTM1, RNF8, ATM, RNF168, ATXN2, VCP, HDAC1, FUS, RBM45, PARP1

Caption: Pathway choice is directed by the balance between TDP43 and FUS interaction at break sites. Simplified model for the role of TDP43 (a) and FUS (b) in DDR. Mutated genes identified in ALS (red), atypical cell cycle checkpoint (AACR; purple), non-homologous end-joining (NHEJ; blue), homologous recombination (HR; green) and base excision repair (BER; chartreuse). Dotted arrows are proposed, yet not completely proven, interactions.
Paper: The role of DNA damage response in amyotrophic lateral sclerosis. Yu Sun, et al. Essays Biochem. 2020 Oct;64(5):847-861. PMC7588667, F4
Pathway figure: DNA damage response in amyotrophic lateral sclerosis
